MOCO_RNA_motif - Psychromonadaceae/Aeromonadales
Psychromonadaceae/Aeromonadales, RegPrecise 3

Biological process: Molybdopterin biosynthesis
Effector: Molybdenum
Regulator family: RF01055
Regulator type: RNA regulatory element
Genomes: Moritella sp. PE36 (1 genes); Psychromonas ingrahamii 37 (1 genes); Aeromonas hydrophila subsp. hydrophila ATCC 7966 (1 genes); Aeromonas salmonicida subsp. salmonicida A449 (1 genes); Tolumonas auensis DSM 9187 (6 genes)

Regulated gene orthologs, most conserved first:
- moaA (Molybdenum cofactor biosynthesis protein MoaA): 5 of 5 genomes (PE36_12562, Ping_2177, AHA_1583, ASA_2774, Tola_1760)
- mobA (Molybdopterin-guanine dinucleotide biosynthesis protein A): 1 of 5 genomes (Tola_1759)
- moaB (Molybdenum cofactor biosynthesis protein MoaB): 1 of 5 genomes (Tola_1758)
- moaC (Molybdenum cofactor biosynthesis protein MoaC): 1 of 5 genomes (Tola_1757)
- moaD (Molybdenum cofactor biosynthesis protein MoaD): 1 of 5 genomes (Tola_1756)
- moaE (Molybdenum cofactor biosynthesis protein MoaE): 1 of 5 genomes (Tola_1755)
